IMC (inner membrane complex) proteins

Organism: Plasmodium falciparum 3D7
Source: Malaria Parasite Metabolic Pathways (MPMP)

Proteins in the map:
- PF3D7_0304000
- PF3D7_0304100
- PF3D7_0525800
- PF3D7_1003600: inner membrane complex protein 1c, putative
- PF3D7_1351700
- PF3D7_0621400: Pf77 protein inner membrane complex protein 1j, putative
- PF3D7_1141900: inner membrane complex protein 1b, putative
- PF3D7_0708600: inner membrane complex protein 1d, putative
- PF3D7_0823500: inner membrane complex protein 1i
- PF3D7_1341800: conserved Plasmodium protein, unknown function
- PF3D7_1417000: inner membrane complex protein 1l, putative
- PF3D7_1028900
- PF3D7_1017500: myosin essential light chain ELC
- PF3D7_0515700: glideosome-associated protein 40, putative
- PF3D7_1222700: glideosome-associated protein 45
- PF3D7_0918000: glideosome-associated protein 50 secreted acid phosphatase
- PF3D7_1323700: glideosome associated protein with multiple membrane spans 1
- PF3D7_0423500: glideosome associated protein with multiple membrane spans 2
- PF3D7_1406800: glideosome associated protein with multiple membrane spans 3
- PF3D7_1246400
- PF3D7_1342600: myosin A
- PF3D7_1436200: basal complex protein 1 BCP1
- PF3D7_0611600: basal complex transmembrane protein 1
- PF3D7_0704100
- PF3D7_0407800
- PF3D7_1205200: morn1-associated had phosphatase, putative
- PF3D7_1031200: MORN repeat-containing protein 1
- PF3D7_0410600
- PF3D7_1251200: coronin
- PF3D7_0303400: palmitoyltransferase
- PF3D7_0609800: palmitoyltransferase, putative
- PF3D7_1121000: palmitoyltransferase DHHC3
- PF3D7_1115900: palmitoyltransferase DHHC9
- PF3D7_0805200: IMC-associated apicomplexan protein, putative gamete release protein, putative
- PF3D7_1011000
- PF3D7_1460600: inner membrane complex sub-compartment protein 3
- PF3D7_0522600: magnesium transporter NIPA, putative
- PF3D7_1345600: inner membrane complex protein
- PF3D7_1445700: conserved Plasmodium protein, unknown function
- PF3D7_0109000: photosensitized INA-labeled protein PHIL1
- PF3D7_1355600: phil1 interacting protein PhIP
- PF3D7_1431100
- PF3D7_1430800: phil1 interacting protein pip3
- PF3D7_0510300: stripes inner membrane complex protein, putative
- PF3D7_1447500: inner membrane complex protein, putative
- PF3D7_0518900: conserved Plasmodium protein, unknown function
- PF3D7_0619700
- PF3D7_0722900: conserved Plasmodium protein, unknown function
- PF3D7_1341500: inner membrane complex suture component, putative
- PF3D7_1431900: inner membrane complex suture component, putative
- PF3D7_1407700: conserved Plasmodium protein, unknown function
- PF3D7_1423300: serine/threonine protein phosphatase 7

Category: Cell-Cell Interactions > Motility
